(2E,6E)-farnesyl diphosphate = (1R,2R)-delta-elemene + diphosphate
Rhea reaction RHEA:74143

Left side:
- (2E,6E)-farnesyl diphosphate [2-trans,6-trans-farnesyl diphosphate(3−)]: CHEBI:175763; formula C15H25O7P2, charge -3; SMILES CC(C)=CCC/C(C)=C/CC/C(C)=C/COP(=O)([O-])OP(=O)([O-])[O-]
Right side:
- (1R,2R)-delta-elemene [δ-elemene]: CHEBI:132830; formula C15H24, charge 0; SMILES C=C[C@@]1(C)CCC(C(C)C)=C[C@@H]1C(=C)C
- diphosphate [diphosphate(3−)]: CHEBI:33019; formula HO7P2, charge -3; SMILES O=P([O-])([O-])OP(=O)([O-])O
Reaction SMILES (left to right): CC(C)=CCC/C(C)=C/CC/C(C)=C/COP(=O)([O-])OP(=O)([O-])[O-]>>C=C[C@@]1(C)CCC(C(C)C)=C[C@@H]1C(=C)C.O=P([O-])([O-])OP(=O)([O-])O
Status: approved, chemically balanced.

Enzymes curated in Swiss-Prot (1 proteins, 1 organisms):
- Dictyostelium purpureum (Slime mold): TPS2, Terpene synthase 2 (F0ZL92; physiological direction left-to-right; experimental; PMID:30254228)

Literature: PMID:30254228
